Organism: Rhodococcus jostii (strain RHA1)

Member: Thymidylate synthase, gene thyA (RHA1_ro02248), UniProt Q0SEI1, EC 2.1.1.45
  dUMP + (6R)-5,10-methylene-5,6,7,8-tetrahydrofolate = 7,8-dihydrofolate + dTMP [RHEA:12104]
  Location: Cytoplasm
  Function: Catalyzes the reductive methylation of 2'-deoxyuridine-5'-monophosphate (dUMP) to 2'-deoxythymidine-5'-monophosphate (dTMP) while utilizing 5,10-methylenetetrahydrofolate (mTHF) as the methyl donor and reductant in the reaction, yielding dihydrofolate (DHF) as a by-product. This enzymatic reaction provides an intracellular de novo source of dTMP, an essential precursor for DNA biosynthesis.
  Evidence for the pathway: by sequence model

Pathway: dTTP biosynthesis (pyrimidine metabolism) in Rhodococcus jostii (strain RHA1).
